PAQR9-AS1 (Homo sapiens): relations recorded in Comparative Toxicogenomics Database

PAQR9-AS1 is affected by S-(1,2-dichlorovinyl)-L-cysteine [PMID 35811015]; benzo[a]pyrene [PMID 32234424]; lipopolysaccharide [PMID 35811015]; sodium arsenite [PMID 29301061].